triacylglycerol degradation
Source: HumanCyc, through Pathway Commons. Organism: Homo sapiens.
These relations were computed from reaction records, so a cited paper may support only one of the underlying steps.

Relations between its molecules:
- p-hydroxymercuribenzoate affects DAGLA [PMID 14610053, 20147530].
- Each of mercury(2+), calcium(2+), glutathionate(1-) affects DAGLA [PMID 14610053, 20147530]; DAGLB [PMID 14610053].
- Each of CEL, LIPC, LIPF, LIPG, LPL, PNLIPRP2, PNLIPRP3, PNPLA2, PNPLA3, PNPLA4 catalyses a step that precedes the step catalysed by DAGLA, DAGLB [PMID 14610053]; LIPE [PMID 8812477].
- Each of DAGLA, DAGLB catalyses a step that precedes the step catalysed by LIPE [PMID 8812477, 14610053].
- LIPE catalyses a step that precedes the step catalysed by DAGLA, DAGLB [PMID 8812477, 14610053].
- PNLIP catalyses a step that precedes the step catalysed by DAGLA, DAGLB [PMID 10769148, 14610053]; LIPE [PMID 8812477, 10769148].
- 2-monoglyceride is consumed under control of LIPE [PMID 8812477].
- 1,2-diacyl-sn-glycerol is consumed under control of DAGLA, DAGLB [PMID 10348910, 14610053, 19126434]; LIPE [PMID 6643478, 8812477].
- triacyl-sn-glycerol is consumed under control of CEL, LIPC, LIPF, LIPG, LPL, PNLIPRP2, PNLIPRP3, PNPLA2, PNPLA3, PNPLA4; LIPE [PMID 8812477]; PNLIP [PMID 10769148].
- 2-monoglyceride is used to produce glycerol [PMID 1249056, 3955067, 15272052, 15364929, 18452279, 19957260 and 1 more]; fatty acid [PMID 15272052, 18452279, 19957260, 19962385].
- 1,2-diacyl-sn-glycerol is used to produce 2-monoglyceride [PMID 6643478, 15364929, 20034933, 21068004]; fatty acid [PMID 10348910, 19126434].
- triacyl-sn-glycerol is used to produce 1,2-diacyl-sn-glycerol, fatty acid.
- Each of CEL, LIPF, LIPG, LPL, PNLIPRP2, PNLIPRP3 controls production of 1,2-diacyl-sn-glycerol, fatty acid.
- DAGLA controls production of 2-monoglyceride [PMID 14610053]; fatty acid [PMID 10348910, 14610053, 19126434, 20147530].
- DAGLB controls production of 2-monoglyceride [PMID 14610053]; fatty acid [PMID 10348910, 14610053, 19126434].
- LIPC controls production of 1,2-diacyl-sn-glycerol; fatty acid [PMID 1301939, 8485124, 15284087].
- LIPE controls production of 2-monoglyceride [PMID 6643478, 8812477]; fatty acid, glycerol [PMID 8812477]; 1,2-diacyl-sn-glycerol [PMID 7240206, 8812477, 12810703].
- PNLIP controls production of 1,2-diacyl-sn-glycerol, fatty acid [PMID 10769148].
- Each of PNPLA2, PNPLA3 controls production of 1,2-diacyl-sn-glycerol [PMID 15364929, 20034933, 21068004]; fatty acid.
- PNPLA4 controls production of 1,2-diacyl-sn-glycerol [PMID 15364929, 17603008]; fatty acid.

Genes (14): CEL, DAGLA, DAGLB, LIPC, LIPE, LIPF, LIPG, LPL, PNLIP, PNLIPRP2, PNLIPRP3, PNPLA2, PNPLA3, PNPLA4
Small molecules (9): 1,2-diacyl-sn-glycerol; 2-monoglyceride; calcium(2+); fatty acid; glutathionate(1-); glycerol; mercury(2+); p-hydroxymercuribenzoate; triacyl-sn-glycerol